Gentamicin biosynthesis: steps and enzymes across species

Class: Antibiotic biosynthesis. Curated in 1 organisms.

Members:
- 2-deoxy-scyllo-inosamine dehydrogenase (EC 1.1.1.329), 1 protein: 2-deoxy-scyllo-inosamine + NADP(+) = 3-amino-2,3-dideoxy-scyllo-inosose + NADPH + H(+); 2-deoxy-scyllo-inosamine + NAD(+) = 3-amino-2,3-dideoxy-scyllo-inosose + NADH + H(+)
- L-glutamine:2-deoxy-scyllo-inosose aminotransferase (EC 2.6.1.100, 2.6.1.101), 1 protein: 2-deoxy-L-scyllo-inosose + L-glutamine = 2-deoxy-scyllo-inosamine + 2-oxoglutaramate; 3-amino-2,3-dideoxy-scyllo-inosose + L-glutamine = 2-deoxystreptamine + 2-oxoglutaramate
- 2-deoxy-scyllo-inosose synthase (EC 4.2.3.124), 1 protein: D-glucose 6-phosphate = 2-deoxy-L-scyllo-inosose + phosphate
- Putative L-glutamine:3-amino-2,3-dideoxy-scyllo-inosose aminotransferase (EC 2.6.1.101), 1 protein: 3-amino-2,3-dideoxy-scyllo-inosose + L-glutamine = 2-deoxystreptamine + 2-oxoglutaramate
